Possible Homo sapiens genes, matched automatically to the figure's text: MAPK3, CYP19A1, KRIT1, SLC26A5, MAP2K2, EGF, MAPK1, MAP2K1

Caption: Melatonin can act through membrane-bound G-protein-coupled receptors (MT1, MT2), or in a receptor-independent manner. (a) Melatonin binding to its cell-surface receptors can activate Gi proteins (Giαβγ) to cause dissociation into Giα-GTP and Giβγ. Increases in Giα-GTP or Giβγ can affect the mitogen-activated protein kinase (MAPK) pathway. (b) In certain cell types, Giβγ may act via matrix metalloproteinases (MPs) to liberate heparin-bound EGF to activate EGFRs in an autocrine loop (Ref. ). Subsequent activation of the downstream effectors MEKs and ERKs may drive cell proliferation or differentiation (hence dashed arrow) through nuclear events. (c) Also, activation of Gi may result in the internalisation of melatonin receptors and binding of β-arrestin-2 (probably to phosphorylated melatonin receptors) to activate MEKs and ERKs to target cytosolic proteins leading to differentiation. (d) Microtubules (purple rectangle) can directly bind to MEK/ ERK and modulate their activity and translocation patterns in a cell. (e) Besides effects on the MAPK pathway, activated Gi leads to the inhibition of adenylate cyclase (AC) via Giα-GTP to decrease cAMP levels within the cell. Decreases in cAMP leads to decreases in the transcription of genes responsive to oestrogen receptors (ERs). Gi can also be activated directly by microtubules to increase Giα-GTP through α–β tubulin heterodimers (not shown). (f) Melatonin can also act independently of melatonin receptors to drive cellular events, as it can easily traverse membranes. (g) It can inhibit the cytosolic protein calmodulin, which, in turn, can decrease adenylate cyclases sensitive to calmodulin (types I, III and VIII). Decreases in adenylate cyclase activity reduce cAMP levels to attenuate the transcription of ER-responsive genes. (h) Melatonin can also inhibit telomerase and aromatase to reduce cellular proliferation, and (i) can scavenge free radicals, thereby reducing oxidative damage. Other abbreviations: EGF, epidermal growth factor; EGFR, epidermal growth factor receptor; ERK, extracellular-signal-regulated kinase (also known as MAPK1); MEK, MAPK/ ERK kinase (also known as MAP2K1).
Paper: Melatonin and breast cancer: cellular mechanisms, clinical studies and future perspectives. Stephen G. Grant, et al. Expert Rev Mol Med. ;11:e5-e5. PMC4301735, F1
Pathway figure: Melatonin and breast cancer: cellular mechanisms, clinical studies and future perspectives
